Measured equilibrium constants and enthalpies of enzyme-catalysed reactions
4-oxobutanoate(aq) + NADP(red)(aq) = 4-hydroxybutanoate(aq) + NADP(ox)(aq)
  85HEA/CHU Method: spectrophotometry.
  - K' 3.7, T 298.15 K, pH 7, rating C

Thermodynamics of the reactions of succinate-semialdehyde reductase (EC 1.2.1.a), NIST TECRDB.